MNXR182225: nicotine blue oxidoreductase

Reaction: Blue pigment (MNXM1372590) + 2 NADPH (MNXM738702) = 2 NADP(+) (MNXM5) + 3,3'-bipyridine-2,2',5,5',6,6'-hexol (MNXM97073)
Not balanced or not checked.
Compounds:
- Blue pigment (MNXM1372590; seedM:cpd14873), C10H6N2O6, charge 0, SMILES O=C1C/C(=C2/CC(=O)C(=O)NC2=O)C(=O)NC1=O
- NADPH (MNXM738702; chebi:57783), C21H26N7O17P3, charge -4, SMILES NC(=O)C1=CN([C@@H]2O[C@H](COP(=O)([O-])OP(=O)([O-])OC[C@H]3O[C@@H](N4C=NC5=C4N=CN=C5N)[C@H](OP(=O)([O-])[O-])[C@@H]3O)[C@@H](O)[C@H]2O)C=CC1
- NADP(+) (MNXM5; chebi:58349), C21H25N7O17P3, charge -3, SMILES NC(=O)C1=CC=C[N+]([C@@H]2O[C@H](COP(=O)([O-])OP(=O)([O-])OC[C@H]3O[C@@H](N4C=NC5=C4N=CN=C5N)[C@H](OP(=O)([O-])[O-])[C@@H]3O)[C@@H](O)[C@H]2O)=C1
- 3,3'-bipyridine-2,2',5,5',6,6'-hexol (MNXM97073; chebi:64999), C10H8N2O6, charge 0, SMILES OC1=NC(O)=C(O)C=C1C1=CC(O)=C(O)N=C1O
EC numbers: 1.1.1.-

The same reaction in each source database:
- ModelSEED rxn37176 (nicotine blue oxidoreductase; RXN-13069.c.metaexp.NADP_NADPH): 2 NADP + 3,3'-bipyridine-2,2',5,5',6,6'-hexol = 2 NADPH + 2 H+ + Blue pigment
